Pro-inflammatory cytokine expression by interleukin receptors via STAT and IRF transcription factors
Adaptor molecules mediate negative regulation of macrophage inflammatory pathways: a closer look. Mirza S. Baig, et al. Front Immunol. 2024;15(NA). PMC10933033, F3

Regulation of pro-inflammatory cytokine expression by interleukin receptors via STAT and IRF transcription factors. Activated IRF3 translocates in the nucleus and induces the expression IFN-β. IFN-β is secreted and binds to interferon receptors and activates the JAK/STAT1 signaling to drive the expression of CD40, iNOS, and IFN-inducible genes and IRF5 for pro-inflammatory cytokine production. However, this pathway is negatively regulated by the inhibitory adaptor proteins LnK and SOCS-1, which interfere with STAT1 activation, and IRF4, which blocks IRF5 signaling. IRF4 is induced via the IL-4/13/STAT6/JMJD3 cascade. IFN-β, interferon β; JAK, Janus kinase; STAT-1/6, signal transducer and activator of transcription-1/6; IL-4/13/6/23, interleukin-4/13/6/23; IRF3/4/5, interferon regulatory factor 3/4/5; SOCS-1, suppressor of cytokine signaling-1; JMJD3, Jumonji domain-containing protein-3; CD40, cluster of differentiation 4; iNOS, inducible nitric oxide synthase. Created with BioRender.com

Text mining of the figure suggests these Homo sapiens genes: STAT6, STAT1, IRF5, IRF4, CD40, IRF3
